# Tecostanine
KEGG compound C09989

[Properties]
* Formula: C11H21NO
* Exact mass: 183.1623
* Mol weight: 183.29

[Cross-references]
* CAS: 708-18-9
* PubChem: 12175
* KNApSAcK: C00001984
* NIKKAJI: J2.370.941D
